Organism: Caenorhabditis elegans

Receptors in cell-cell communication lists:
1. daf-2 (Insulin-like receptor): listed by Armingol 2022; Insulin signaling; secreted; ILP to IGFR; literature supported

Ligand: ins-32